MNXR191517: RXN-12541.c

Reaction: superoxide (MNXM1107906) + Fe(3+) (MNXM1370984) = Fe(2+) (MNXM1370983) + O2 (MNXM735438)
Mass and charge balanced.
Compounds:
- superoxide (MNXM1107906; chebi:18421), O2, charge -1, SMILES [O][O-]
- Fe(3+) (MNXM1370984; chebi:29034), Fe, charge 3, SMILES [Fe+3]
- Fe(2+) (MNXM1370983; chebi:29033), Fe, charge 2, SMILES [Fe+2]
- O2 (MNXM735438; chebi:15379), O2, charge 0, SMILES O=O

The same reaction in each source database:
- MetaCyc RXN-12541: 2 dioxygen + 2 Fe2+ => 2 superoxide + 2 Fe3+
- ModelSEED rxn22984 (RXN-12541.c): 2 O2 + 2 Fe+2 = 2 O2- + 2 Fe+3
